Reaction: Mannose inositol phosphorylceramide ceramide 3 24C (yeast specific) (MNXM12212) + 100 H2O (WATER) = 100 Ceramide 3 Phytosphingosinen C240OH (MNXM5080) + 100 mannosylinositol-1-phosphate (MNXM61129)
Not balanced or not checked.
Compounds:
- Mannose inositol phosphorylceramide ceramide 3 24C (yeast specific) (MNXM12212; biggM:mipc324_SC)
- H2O (WATER; mnx:WATER), H2O, charge 0, SMILES [H]O[H]
- Ceramide 3 Phytosphingosinen C240OH (MNXM5080; biggM:cer3_24)
- mannosylinositol-1-phosphate (MNXM61129; chebi:139147), C12H21O14P, charge -2, SMILES O=P([O-])([O-])O[C@@H]1[C@H](O)[C@H](O)[C@@H](O)[C@H](O)[C@H]1OC1O[C@H](CO)[C@@H](O)[C@H](O)[C@@H]1O

The same reaction in each source database:
- BiGG: H+ + Ceramide 3  Phytosphingosinen C240OH  C42H85NO5 + Mannose 1D myo Inositol 1 phosphate C12H21O14P1 = H2O H2O + 0.01 Mannose inositol phosphorylceramide  ceramide 3  24C   yeast specific C5400H10500N100O1800P100

Names: Mannose inositol phosphorylceramide ceramide 3 24C phospholipase C

Source identifiers: BiGG MIPC324PLC_SC
MetaNetX MNXR143229
